MNXR158929: R04597

Reaction: 3,4-Dihydroxy-9,10-secoandrosta-1,3,5(10)-triene-9,17-dione (MNXM1091742) + O2 (MNXM735438) = 9,10-disecoandrosta-1(10),2-dien-4-oate (MNXM1091946)
Not balanced or not checked.
Compounds:
- 3,4-Dihydroxy-9,10-secoandrosta-1,3,5(10)-triene-9,17-dione (MNXM1091742; biggM:34dhsa)
- O2 (MNXM735438; chebi:15379), O2, charge 0, SMILES O=O
- 9,10-disecoandrosta-1(10),2-dien-4-oate (MNXM1091946; biggM:49dsha)

The same reaction in each source database:
- BiGG HSAC (R04597): 9,10-disecoandrosta-1(10),2-dien-4-oate = O2 O2 + 3,4-Dihydroxy-9,10-secoandrosta-1,3,5(10)-triene-9,17-dione
